Relations of Homo sapiens prostaglandin D2(1-) in Recon X, through Pathway Commons
These relations were computed from reaction records, so a cited paper may support only one of the underlying steps.

prostaglandin D2(1-) is produced from 9-Deoxy-delta12-PGD2 [PMID 9755286]; prostaglandin H2(1-) [PMID 9065498, 9353279]; prostaglandin J2 [PMID 8521498, 9755286, 10200320, 11786541].
prostaglandin D2(1-) is used to produce 9-Deoxy-delta12-PGD2 [PMID 9755286]; prostaglandin H2(1-) [PMID 9065498, 9353279]; prostaglandin J2 [PMID 8521498, 9755286, 10200320, 11786541].